Receptor: daf-2
Organism: Caenorhabditis elegans
Protein name: Insulin-like receptor

Ligands in cell-cell communication lists:
1. daf-28: listed by Armingol 2022; Insulin signaling; secreted; ILP to IGFR; literature supported
2. daf-7 (Dauer larva development regulatory growth factor daf-7): listed by Armingol 2022; Lipid homeostasis; secreted; GDF11 (inhibits insulin activity in daf-2) to IGFR; putative based on literature
3. dbl-1 (Protein dbl-1): listed by Armingol 2022; Lipid homeostasis; secreted; BMP (inhibits insulin activity in daf-2) to IGFR; putative based on literature
4. ins-1: listed by Armingol 2022; Insulin signaling; secreted; ILP to IGFR; literature supported
5. ins-10: listed by Armingol 2022; Insulin signaling; secreted; ILP to IGFR; literature supported
6. ins-11 (Probable insulin-like peptide gamma-type 1): listed by Armingol 2022; Insulin signaling; secreted; ILP to IGFR; literature supported
7. ins-12: listed by Armingol 2022; Insulin signaling; secreted; ILP to IGFR; literature supported
8. ins-13: listed by Armingol 2022; Insulin signaling; secreted; ILP to IGFR; literature supported
9. ins-14: listed by Armingol 2022; Insulin signaling; secreted; ILP to IGFR; literature supported
10. ins-15: listed by Armingol 2022; Insulin signaling; secreted; ILP to IGFR; literature supported
11. ins-16: listed by Armingol 2022; Insulin signaling; secreted; ILP to IGFR; literature supported
12. ins-17 (Insulin-like peptide 17): listed by Armingol 2022; Insulin signaling; secreted; ILP to IGFR; literature supported
13. ins-18: listed by Armingol 2022; Insulin signaling; secreted; ILP to IGFR; literature supported
14. ins-19: listed by Armingol 2022; Insulin signaling; secreted; ILP to IGFR; literature supported
15. ins-2 (Probable insulin-like peptide beta-type 2): listed by Armingol 2022; Insulin signaling; secreted; ILP to IGFR; literature supported
16. ins-20: listed by Armingol 2022; Insulin signaling; secreted; ILP to IGFR; literature supported
17. ins-22 (Probable insulin-like peptide alpha-type 2): listed by Armingol 2022; Insulin signaling; secreted; ILP to IGFR; literature supported
18. ins-24: listed by Armingol 2022; Insulin signaling; secreted; ILP to IGFR; literature supported
19. ins-25: listed by Armingol 2022; Insulin signaling; secreted; ILP to IGFR; literature supported
20. ins-26: listed by Armingol 2022; Insulin signaling; secreted; ILP to IGFR; literature supported
21. ins-27: listed by Armingol 2022; Insulin signaling; secreted; ILP to IGFR; literature supported
22. ins-28: listed by Armingol 2022; Insulin signaling; secreted; ILP to IGFR; literature supported
23. ins-29: listed by Armingol 2022; Insulin signaling; secreted; ILP to IGFR; literature supported
24. ins-3 (Probable insulin-like peptide beta-type 3): listed by Armingol 2022; Insulin signaling; secreted; ILP to IGFR; literature supported
25. ins-30: listed by Armingol 2022; Insulin signaling; secreted; ILP to IGFR; literature supported
26. ins-31: listed by Armingol 2022; Insulin signaling; secreted; ILP to IGFR; literature supported
27. ins-32: listed by Armingol 2022; Insulin signaling; secreted; ILP to IGFR; literature supported
28. ins-33: listed by Armingol 2022; Insulin signaling; secreted; ILP to IGFR; literature supported
29. ins-34: listed by Armingol 2022; Insulin signaling; secreted; ILP to IGFR; literature supported
30. ins-35: listed by Armingol 2022; Insulin signaling; secreted; ILP to IGFR; literature supported
31. ins-36: listed by Armingol 2022; Insulin signaling; secreted; ILP to IGFR; literature supported
32. ins-37: listed by Armingol 2022; Insulin signaling; secreted; ILP to IGFR; literature supported
33. ins-39: listed by Armingol 2022; Insulin signaling; secreted; ILP to IGFR; literature supported
34. ins-4 (Probable insulin-like peptide beta-type 1): listed by Armingol 2022; Insulin signaling; secreted; ILP to IGFR; literature supported
35. ins-5 (Putative insulin-like peptide beta-type 6): listed by Armingol 2022; Insulin signaling; secreted; ILP to IGFR; literature supported
36. ins-6 (Probable insulin-like peptide beta-type 5): listed by Armingol 2022; Insulin signaling; secreted; ILP to IGFR; literature supported
37. ins-7 (Insulin-like peptide 7): listed by Armingol 2022; Insulin signaling; secreted; ILP to IGFR; literature supported
38. ins-8: listed by Armingol 2022; Insulin signaling; secreted; ILP to IGFR; literature supported
39. ins-9: listed by Armingol 2022; Insulin signaling; secreted; ILP to IGFR; literature supported
40. let-756 (Protein let-756): listed by Armingol 2022; Longevity; secreted; FGF (inhibits insulin activity in daf-2) to IGFR; putative based on literature